Drug group: Ibopamine
KEGG drug group DG00223

[Class]
* Cardiovascular agent
* DG01703  Cardiotonic
* DG01699  Catecholamine cardiotonic
* Neuropsychiatric agent
* DG01472  Dopamine agonist

[Members]
* D04488  Ibopamine (USAN/INN)
* D08057  Ibopamine hydrochloride

[Comment]
* ATC code: C01CA16 S01FB03
